Crossover junction endonuclease MUS81 (gene MUS81, UniProt Q96NY9, HMDBP08764, locus 11q13)

Organism: Homo sapiens
EC: 3.1.22.-
Location: Nucleus; nucleolus
General function: Involved in DNA binding
Specific function: Interacts with EME1 and EME2 to form a DNA structure- specific endonuclease with substrate preference for branched DNA structures with a 5'-end at the branch nick. Typical substrates include 3'-flap structures, replication forks and nicked Holliday junctions. May be required in mitosis for the processing of stalled or collapsed replication forks
Domains: ERCC4 (PF02732)

Associated metabolites
Magnesium

Gene Ontology
Function: binding; nuclease activity; dna binding; nucleic acid binding; protein binding; hydrolase activity, acting on ester bonds; catalytic activity; hydrolase activity
Process: dna metabolic process; cellular macromolecule metabolic process; dna repair; metabolic process; macromolecule metabolic process

References
PMID 14702039, PMID 15489334, PMID 18220336, PMID 19596235, PMID 12686547, PMID 12721304, PMID 14617801, PMID 17289582, PMID 11741546, PMID 12374758, PMID 14638871, PMID 15805243, PMID 18469862, PMID 19595721, PMID 19596236